Reaction: a steroid 1,3-dione + a reduced two electron carrier = a 3-oxo-Delta(1)-steroid + Acceptor + H2O
Not balanced or not checked.

The same reaction in each source database:
- MetaCyc: a 3-oxo-Delta1-steroid + H2O + an oxidized electron carrier => a steroid 1,3-dione + a reduced two electron carrier

Names: 3-oxo-Delta(1)-steroid hydratase/dehydrogenase
EC numbers: 1.17.99.11 (3-oxo-Delta(1)-steroid hydratase/dehydrogenase)
Source identifiers: MetaCyc RXN-21497
MetaNetX MNXR193175
